Organism: Xanthomonas citri pv. citri (strain 306)

Sub-pathway: D-ribose 5-phosphate from D-ribulose 5-phosphate (non-oxidative stage)
Step 1 of 1: Ribose-5-phosphate isomerase A, gene rpiA (XAC3411), UniProt Q8PH49, EC 5.3.1.6
  aldehydo-D-ribose 5-phosphate = D-ribulose 5-phosphate [RHEA:14657]
  Evidence for the pathway: by sequence model

Sub-pathway: D-glyceraldehyde 3-phosphate and beta-D-fructose 6-phosphate from D-ribose 5-phosphate and D-xylulose 5-phosphate (non-oxidative stage)
Step 2 of 3: Transaldolase, gene tal (XAC0902), UniProt Q8PNY6, EC 2.2.1.2
  D-sedoheptulose 7-phosphate + D-glyceraldehyde 3-phosphate = D-erythrose 4-phosphate + beta-D-fructose 6-phosphate [RHEA:17053]
  Location: Cytoplasm
  Function: Transaldolase involved in the non-oxidative phase in the pentose phosphate pathway. Catalyzes the reversible conversion of sedoheptulose-7-phosphate and D-glyceraldehyde 3-phosphate into erythrose-4-phosphate and beta-D-fructose 6-phosphate. Transaldolase is important for the balance of metabolites in the pentose-phosphate pathway.
  Evidence for the pathway: by sequence model

Pathway: pentose phosphate pathway (carbohydrate degradation) in Xanthomonas citri pv. citri (strain 306).
